RHEA:43916: (25R)-3-oxocholest-4-en-26-ol + 2 reduced [2Fe-2S]-[ferredoxin] + O2 + 2 H(+) = (25R)-3-oxocholest-4-en-26-al + 2 oxidized [2Fe-2S]-[ferredoxin] + 2 H2O

Left side:
- (25R)-3-oxocholest-4-en-26-ol [(25R)-26-hydroxycholest-4-en-3-one]: CHEBI:83861; formula C27H44O2, charge 0; SMILES C[C@@H](CO)CCC[C@@H](C)[C@H]1CC[C@H]2[C@@H]3CCC4=CC(=O)CC[C@]4(C)[C@H]3CC[C@]12C
- O2 [dioxygen]: CHEBI:15379; formula O2, charge 0; SMILES O=O
- 2 x reduced [2Fe-2S]-[ferredoxin]: GENERIC:10001; reactive part [2Fe-2S](1+) (CHEBI:33738)
- 2 x H(+) [hydron]: CHEBI:15378; formula H, charge 1; SMILES [H+]
Right side:
- (25R)-3-oxocholest-4-en-26-al [(25R)-3-ketocholest-4-en-26-al]: CHEBI:83862; formula C27H42O2, charge 0; SMILES C[C@H](CCC[C@@H](C)C=O)[C@H]1CC[C@H]2[C@@H]3CCC4=CC(=O)CC[C@]4(C)[C@H]3CC[C@]12C
- 2 x oxidized [2Fe-2S]-[ferredoxin]: GENERIC:10000; reactive part [2Fe-2S](2+) (CHEBI:33737)
- 2 x H2O [water]: CHEBI:15377; formula H2O, charge 0; SMILES O
Reaction SMILES (left to right): [H][C@@]12CC/C3=C/C(=O)CC[C@]3(C)[C@@]1([H])CC[C@@]1(C)[C@@]2([H])CC[C@]1([H])[C@H](C)CCC[C@@H](C)CO.S1[Fe]S[Fe+]1.S1[Fe]S[Fe+]1.O=O.[H+].[H+]>>[H]C(=O)[C@H](C)CCC[C@@H](C)[C@@]1([H])CC[C@@]2([H])[C@]3([H])CC/C4=C/C(=O)CC[C@]4(C)[C@@]3([H])CC[C@@]21C.S1[Fe+]S[Fe+]1.S1[Fe+]S[Fe+]1.[H]O[H].[H]O[H]
Status: approved, chemically balanced.
Cross-references: MetaCyc RXN-17647; KEGG R11359
Comment: RHEA:43916 part of RHEA:49996

Enzymes curated in Swiss-Prot (3 proteins, 1 organisms):
- Mycobacterium tuberculosis (strain ATCC 25618 / H37Rv): cyp142, Steroid C26-monooxygenase (P9WPL5; physiological direction left-to-right; experimental; PMID:20843794); cyp125, Steroid C26-monooxygenase (P9WPP1; physiological direction left-to-right; experimental; PMID:20843794); cyp124, Methyl-branched lipid omega-hydroxylase (P9WPP3; physiological direction left-to-right; experimental; PMID:20843794)

Literature: PMID:20843794, PMID:20889498, PMID:23489718
